5,7-dihydroxy-4-methylphthalide (cpd40236) in ModelSEED biochemistry

formula C9H8O4, charge 0; SMILES Cc1c(O)cc(O)c2c1COC2=O; InChIKey GXYQICKPCCBIIX-UHFFFAOYSA-N

Synonyms: 3,5-dihydroxy-6-methylphthalide; 4-methyl-5,7-dihydroxyisobenzofuran-1(3H)-one; 5,7-dihydroxy-4-methyl-1(3H)-isobenzofuranone; 5,7-dihydroxy-4-methyl-1,3-dihydro-2-benzofuran-1-one; 5,7-dihydroxy-4-methyl-2-benzofuran-1(3H)-one; 5,7-dihydroxy-4-methyl-3H-2-benzofuran-1-one; 5,7-dihydroxy-4-methylisobenzofuran-1(3H)-one

ChEBI 68194

Formed in:
- H+ + 4,6-dihydroxy-2-(hydroxymethyl)-3-methylbenzoate <=> H2O + 5,7-dihydroxy-4-methylphthalide (rxn56139)
Consumed in:
- Farnesyldiphosphate + 5,7-dihydroxy-4-methylphthalide => PPi + 4-farnesyl-3,5-dihydroxy-6-methylphthalide (rxn56140)